phosphoadenylyl-sulfate reductase (thioredoxin) (EC 1.8.4.8): catalytic mechanism

Requiring thioredoxin as an electron donor, phosphoadenosine phosphosulphate reductase (CysH) catalyses the reduction of phosphoadenosine phosphosulphate (PAPS) to sulphite and phosphoadenosine phosphate (PAP). It is part of the pathway that synthesises sulfite from sulfate. This pathway for introducing sulfur into biological molecules which utilises phosphoadenylyl reductase is only present in prototrophic organsisms.
Reference protein: Phosphoadenosine 5'-phosphosulfate reductase, cysH (P17854) of Escherichia coli (strain K12)
Reaction: 3'-phosphonato-5'-adenylyl sulfate(4-) (CHEBI:58339) + 2 L-cysteine residue (CHEBI:29950) => sulfite (CHEBI:17359) + 2 hydron (CHEBI:15378) + adenosine 3',5'-bismonophosphate(4-) (CHEBI:58343) + L-cystine residue (CHEBI:50058)

Mechanism proposal 1 (rating 3 of 3): Thioredoxin reduces the active site disulfide bridge. Cys239' deprotonates the thioredoxin intermediate. The free thiol on Cys239 initiates nucleophilic attack at the substrate. The anionic phosphate leaving group accepts a proton from the covalently bound Cys239B. Cys239 attacks Cys239', eliminating sulfite with concomitant regeneration of the active site.
Step 1. Thioredoxin reduces the active site disulfide bridge.
Step 2. Cys239AA deprotonates the thioredoxin intermediate.
Step 3. The free thiol on Cys239 initiates nucleophilic attack at the substrate.
Step 4. The anionic phosphate leaving group accepts a proton from the covalently bound Cys239AA.
Step 5. Cys239 attacks Cys239AA, eliminating sulfite with concomitant regeneration of the active site.
Chemical components: intermediate terminated, enzyme-substrate complex formation, inferred reaction step, overall product formed, bimolecular nucleophilic substitution, hydride transfer, native state of enzyme regenerated, enzyme-substrate complex cleavage, redox reaction, overall reactant used, intermediate formation, proton transfer
References: Crystal structure of phosphoadenylyl sulphate (PAPS) reductase: a new family of adenine nucleotide α hydrolases (PMID:9261082); Redox Regulation of 3'-Phosphoadenylylsulfate Reductase from Escherichia coli by Glutathione and Glutaredoxins (PMID:12682041); Reaction Mechanism of Thioredoxin: 3'-Phospho-adenylylsulfate Reductase Investigated by Site-Directed Mutagenesis (PMID:7588765)

Catalytic residues:
- Trp205 (Trp204 in PDB 1sur chain A, CATH 3.40.50.620): electrostatic stabiliser, hydrogen bond donor
- Tyr209 (Tyr208 in PDB 1sur chain A, CATH 3.40.50.620): electrostatic stabiliser, hydrogen bond donor
- Cys239: activator, covalently attached, electrofuge, hydride acceptor, hydrogen bond donor, nucleophile, proton donor
- Cys239: activator, covalently attached, electrofuge, electrophile, hydrogen bond acceptor, hydrogen bond donor, nucleofuge, nucleophile, polar interaction, proton acceptor, proton donor
- Trp205 (Trp204 in PDB 1sur chain A, CATH 3.40.50.620): electrostatic stabiliser, hydrogen bond donor
- Tyr209 (Tyr208 in PDB 1sur chain A, CATH 3.40.50.620): electrostatic stabiliser, hydrogen bond donor
